Relations of Homo sapiens RUFY1 in PhosphoSitePlus, through Pathway Commons

RUFY1 has its phosphorylation controlled by BMX [PMID 11877430].